RETSAT, retinol saturase (all-trans-retinol 13,14-reductase) (Homo sapiens)
============================================================

Lipid-related gene in the LIPID MAPS Proteome Database (LMP006399). Gene ID 54884. UniProt Q6NUM9.

Synonyms: -
Map Location: 2p11.2
EC Number: 1.3.99.23
Catalytic Activity: All-trans-13,14-dihydroretinol + acceptor = all-trans-retinol + reduced acceptor.
Cofactor: Name=NAD(+); Xref=ChEBI
Cofactor: Name=NAD(+); Xref=ChEBI:CHEBI:57540; Evidence={ECO:0000250}; Name=NADP(+); Xref=ChEBI:CHEBI:58349; Evidence={ECO:0000250}; Name=FAD; Xref=ChEBI:CHEBI:57692; Evidence={ECO:0000250};
Function: Retinol saturase carrying out the saturation of the 13- 14 double bond of all-trans-retinol to produce all-trans-13,14- dihydroretinol. Has activity toward all-trans-retinol as substrate. Does not use all-trans-retinoic acid nor 9-cis, 11-cis or 13-cis-retinol isomers as substrates. May play a role in the metabolism of vitamin A (By similarity).
Function: Retinol saturase carrying out the saturation of the 13- 14 double bond of all-trans-retinol to produce all-trans-13,14- dihydroretinol. Has activity toward all-trans-retinol as substrate. Does not use all-trans-retinoic acid nor 9-cis, 11-cis or 13-cis-retinol isomers as substrates. May play a role in the metabolism of vitamin A (By similarity). {ECO:0000250}.
Similarity: Belongs to the carotenoid/retinoid oxidoreductase family. CrtISO subfamily.
Similarity: Belongs to the carotenoid/retinoid oxidoreductase family. CrtISO subfamily. {ECO:0000305}.
Subcellular Location: Endoplasmic reticulum membrane {ECO
Subcellular Location: Endoplasmic reticulum membrane {ECO:0000250}; Peripheral membrane protein {ECO:0000250}.
KEGG pathways: Retinol metabolism
GO function: all-trans-retinol 13,14-reductase activity (ISS); oxidoreductase activity (ISS)
GO process: oxidation-reduction process (ISS); retinol metabolic process (ISS)
GO component: endoplasmic reticulum membrane (ISS); membrane (IDA); nuclear membrane (ISS); nuclear outer membrane (ISS)